2-nitrobenzaldehyde
Mus musculus, Comparative Toxicogenomics Database, MeSH C043850

2-nitrobenzaldehyde affects the reduction of protein:
- Akr7a5 (PMID 12604212)
